superpathway of glycolysis and Entner-Doudoroff (GLYCOLYSIS-E-D)

Organism: Pseudomonas aeruginosa PAO1
Source: PAMDB

Reactions of these enzymes among the pathway's metabolites
1. fructose 1,6-bisphosphate <=> glycerone phosphate + D-glyceraldehyde 3-phosphate; enzyme: fructose-1,6-bisphosphate aldolase Fructose-1,6-bisphosphate triosephosphate-lyase (fda), probable aldolase (PA2843), probable aldolase 4-hydroxy-2-oxoglutarate aldolase; 2-keto-3-deoxy-6-phosphogluconate aldolase (PA3131), probable aldolase (PA3430)
2. 2-dehydro-3-deoxy-D-gluconate 6-phosphate => D-glyceraldehyde 3-phosphate + pyruvate; enzyme: 2-keto-3-deoxy-6-phosphogluconate aldolase KDPG-aldolase (PA3181)

Proteins
Fructose-1,6-bisphosphatase class 1 (fbp, PA5110); Phosphogluconate dehydratase (edd, PA3194); Phosphoglucomutase (pgm, PA5131); Glucose-6-phosphate 1-dehydrogenase (zwf, PA3183); fructose-1,6-bisphosphate aldolase Fructose-1,6-bisphosphate triosephosphate-lyase (fda, PA0555); Phosphoglycerate kinase (pgk, PA0552); Glucose-6-phosphate isomerase (pgi, PA4732); Enolase (eno, PA3635); Glyceraldehyde-3-phosphate dehydrogenase A (gapA, PA3195); Phosphoenolpyruvate synthase (ppsA, PA1770); Triosephosphate isomerase (tpiA, PA4748); Pyruvate kinase II (pykA, PA4329); Pyruvate kinase I (pykF, PA1498); probable aldolase (PA2843); probable glyceraldehyde-3-phosphate dehydrogenase triosephosphate dehydrogenase (PA2323); probable glyceraldehyde-3-phosphate dehydrogenase (PA3001); probable aldolase 4-hydroxy-2-oxoglutarate aldolase; 2-keto-3-deoxy-6-phosphogluconate aldolase (PA3131); probable glucose-6-phosphate dehydrogenase (PA5439); probable aldolase (PA3430); probable aldolase (PA0224); 2-keto-3-deoxy-6-phosphogluconate aldolase KDPG-aldolase (PA3181)

Metabolites
Hydrogen ion; AMP; ATP; ADP; Water; NADH; NADPH; NAD+; NADP+; phosphate; pyruvate; phosphoenolpyruvate; glycerone phosphate; 3-phospho-D-glycerate; D-glyceraldehyde 3-phosphate; 1,3-bisphospho-D-glycerate; 2-phospho-D-glycerate; D-gluconate 6-phosphate; β-D-glucose 6-phosphate; β-D-fructofuranose 6-phosphate; fructose 1,6-bisphosphate; 6-phospho D-glucono-1,5-lactone; 2-dehydro-3-deoxy-D-gluconate 6-phosphate